Organism: Bacteroides thetaiotaomicron VPI-5482
Source: RegPrecise 3
Regulator type: Transcription factor
Regulation mode: activator
Size: 5 genes in 1 operons
Method: comparative genomics reconstruction; positions are relative to the first gene's start codon

Regulated operons:
Operon nrfH-nrfA-nrfI-nrfE-nrfP
  Site: GGTGTAATAGTTATTACACC at -66 (score 6.6)
  nrfH (BT1418): Cytochrome c nitrite reductase, small subunit NrfH
  nrfA (BT1417): Cytochrome c552 precursor (EC 1.7.2.2)
  nrfI (BT1416): Cytochrome c biogenesis protein
  nrfE (BT1415): Cytochrome c biogenesis protein
  nrfP (BT1414): Predicted porin, associated with nitrate respiration

Regulon: NrfR regulon
Biological process: Nitrate and nitrite respiration
Effector: Nitrite
Regulator family: CRP
Regulator locus tag: BT1413
Regulog: NrfR - Bacteroidaceae
